Complex: Nav1.4 voltage-gated sodium channel complex, SCN1B-SCN4B variant
Organism: Homo sapiens
Complex Portal accession: CPX-8666
Assembly: Heterotrimer

Voltage-gated sodium (Nav) channel required for the initiation and transmission of electrical impulses and carries Na+ inward across an excitable membrane. SNCA4 channels are found primarily in skeletal muscle.

Properties: The heterotrimeric channel consists of a single pore-forming alpha subunit, a non-covalently linked beta1 or beta3 subunit, and a covalently disulfide-linked beta2 or beta4 subunit. The alpha-subunit has 24 transmembrane segments organized into four domains, each of which contains 6 segments (S1-S6). The first four segments (S1-S4) of each domain form the voltage-sensor domain, and S5, S6 and the pore-loop between them form the central pore through which Na+ ions travel down their electrochemical gradient..The intracellular ends of the four pore-lining S6 helices form an activation gate at the intracellular surface of the membrane whilst the loop connecting domains III and IV forms an inactivation gate.

Gene Ontology: voltage-gated sodium channel complex (GO:0001518); voltage-gated sodium channel activity (GO:0005248); membrane depolarization during action potential (GO:0086010)

Components:
1. SCN4A (Sodium channel protein type 4 subunit alpha, UniProt P35499), 1 copy
2. SCN1B (Sodium channel regulatory subunit beta-1, UniProt Q07699), 1 copy
3. SCN4B (Sodium channel regulatory subunit beta-4, UniProt Q8IWT1), 1 copy

Disease: Paramyotonia congenita of Von Eulenburg is characterized by exercise- or cold-induced myotonia and muscle weakness. Prevalence is unknown. The syndrome is nonprogressive and is transmitted as an autosomal dominant trait. It is caused by mutations in the gene encoding the alpha subunit of the type IV voltage-gated sodium channel (SCN4A; 17q23.3) MONDO:0008195].; An autosomal dominant channelopathy characterized by episodic flaccid generalized muscle weakness associated with high levels of serum potassium. Concurrence of myotonia is found in HYPP patients. [MONDO:0008224].; A disorder closely related to hyperkalemic periodic paralysis, but marked by a lack of alterations in potassium levels during attacks of muscle weakness [MONDO:0008225].; Any congenital myopathy in which the cause of the disease is a mutation in the SCN4A gene. It include is a spectrum of autosomal recessive disorders including congenital myasthenic syndrome, fetal hypokinesia, and congenital myopathy [MONDO:0100121].
Rhea reactions: RHEA:34963
Reactome: R-HSA-443632
PDB structures: 6AGF
EMDB maps: EMD-9617
Evidence: biological system reconstruction evidence based on paralogy evidence used in manual assertion (ECO:0005546)
References: PMID 22992729, PMID 22473783, PMID 30190309